LINC02687 (Homo sapiens): relations recorded in Comparative Toxicogenomics Database

LINC02687 is affected by gold molecular entity [PMID 34973136].